Drug metabolism - cytochrome P450 in Xylella fastidiosa
Subsystem of Oliveira2022 - GSM Model of the Xylella fastidiosa’s_iMS508 (BioModels MODEL2205020002), a genome-scale metabolic model of Xylella fastidiosa. It holds 3 reactions and 1 gene.

1. Aldoifosfamide<=>Isophosphoramidemustard+Acrolein (R08289__cytop)
   Aldoifosfamide <=> Isophosphoramide mustard + Acrolein  (cytoplasmic)

2. Aldophosphamide<=>Phosphoramidemustard+Acrolein (R08279__cytop)
   Aldophosphamide <=> Phosphoramide mustard + Acrolein  (cytoplasmic)

3. Aldophosphamide+Glutathione<=>4-Glutathionylcyclophosphamide+H2O (R08280__cytop), EC 2.5.1.18
   Aldophosphamide + Glutathione <=> H2O + 4-Glutathionyl cyclophosphamide  (cytoplasmic)
   Genes: B9J09_RS08670